Organism: Homo sapiens
Source: CORUM
Cell line: HEK 293T cells
Purification: affinity chromatography technology
Reference: PMID 19376773

Subunits (2):
- GNB1 (G protein subunit beta 1): Guanine nucleotide-binding protein G(I)/G(S)/G(T) subunit beta-1
- PDCL (phosducin like): Phosducin-like protein

Complex: GNB1-PDCL complex
Functions: inositol-1,3,4,5,6-pentakisphosphate kinase activity
